CYB5A: innate immunity interactions
Curated in InnateDB. Organism: Homo sapiens.

CYB5A interacts with HNF1A (physical association; CYB5A dna). chromatin immunoprecipitation assays, hepatocyte, liver, PMID 14988562
CYB5A interacts with HNF4A (physical association; CYB5A dna). chromatin immunoprecipitation assays, hepatocyte, liver, PMID 14988562